ModelSEED biochemistry: compounds

13-methylmyristoate (cpd31473): formula C15H29O2, charge -1, mass 241.393; SMILES CC(C)CCCCCCCCCCCC(=O)[O-]; InChIKey ZOCYQVNGROEVLU-UHFFFAOYSA-M; synonyms 13-methylmyrisate; 13-methylmyristic acid; 13-methyltetradecanoate; 13-methyltetradecanoic acid; iso-15:0; MetaCyc CPD-19657; reaction: H2O + a 13-methyltetradecanoyl-[acp] <=> H+ + ACP + 13-methylmyristoate (rxn57617)
3-Methyl-2-pentenedioate (cpd31475): formula C6H6O4, charge -2, mass 142.111; SMILES C/C(=C\C(=O)[O-])CC(=O)[O-]; InChIKey WKRBKYFIJPGYQC-DUXPYHPUSA-L; synonyms 3-methylglutaconate; b-methylglutaconate; MetaCyc CPD-16576
5-nitro benzisoxazole (cpd31476): formula C7H4N2O3, charge 0, mass 164.12; SMILES O=[N+]([O-])c1ccc2oncc2c1; InChIKey TWOYWCWKYDYTIP-UHFFFAOYSA-N; MetaCyc CPD-17752; reaction: 5-nitro benzisoxazole <=> H+ + 2-cyano-4-nitrophenol (rxn48213)
actinoleukin (cpd31477): formula C51H64N12O12S2, charge 0, mass 1101.26; SMILES CSC1SCC2C(=O)N(C)[C@@H](C(C)C)C(=O)OC[C@@H](NC(=O)c3cnc4ccccc4n3)C(=O)N[C@@H](C)C(=O)N(C)C1C(=O)N(C)[C@@H](C(C)C)C(=O)OC[C@@H](NC(=O)c1cnc3ccccc3n1)C(=O)N[C@@H](C)C(=O)N2C; InChIKey AUJXLBOHYWTPFV-RQLJINDISA-N; synonyms antibiotic X-948; echinomycin; levomycin; quinomycin A; MetaCyc CPD-18530; reaction: S-Adenosyl-L-methionine + triostin A <=> S-Adenosyl-homocysteine + H+ + actinoleukin (rxn46735)
1-acyl-glycerone 3-phosphate (cpd31478): formula C4H5O7P, charge -2, mass 196.053; SMILES O=COCC(=O)COP(=O)([O-])[O-]; InChIKey IWFZHMQFZRLGDQ-UHFFFAOYSA-L; synonyms 1-acylglycerone 3-phosphate; dihydroxyacetone phosphate acyl ester; MetaCyc CPD-15923
kaempferol 3-O-(3"-O-p-coumaroyl, 6"-O-feruloyl)-glucoside (cpd31479): formula C40H33O16, charge -1, mass 770.699; SMILES COc1cc(/C=C/C(=O)OC[C@H]2O[C@@H](Oc3c(-c4ccc(O)cc4)oc4cc([O-])cc(O)c4c3=O)[C@H](O)[C@@H](OC(=O)/C=C/c3ccc(O)cc3)[C@@H]2O)ccc1O; InChIKey XPIXCPCSKJDZLU-HRYAKSFCSA-M; synonyms kaempferol 3-O-(3"-O-4-coumaroyl, 6"-O-feruloyl)-glucoside; MetaCyc CPD-14983; reaction: 4-Coumaroyl-CoA + kaempferol 3-O-(6"-O-feruloyl)-glucoside <=> CoA + kaempferol 3-O-(3"-O-p-coumaroyl, 6"-O-feruloyl)-glucoside (rxn45342)
S-benzyl-glutatione (cpd31480): formula C17H22N3O6S, charge -1, mass 396.437; SMILES [NH3+][C@@H](CCC(=O)N[C@@H](CSCc1ccccc1)C(=O)NCC(=O)[O-])C(=O)[O-]; InChIKey XYJWEQWNNKNSFU-STQMWFEESA-M; MetaCyc CPD-21161; reaction: H2O + S-benzyl-glutatione <=> Glycine + S-benzyl-gamma-glutamylcysteine (rxn45311)
mycophenolic acid phenolic glucuronide (cpd31481): formula C23H26O12, charge -2, mass 494.451; SMILES COc1c(C)c2c(c(O[C@@H]3O[C@H](C(=O)[O-])[C@@H](O)[C@H](O)[C@H]3O)c1C/C=C(\C)CCC(=O)[O-])C(=O)OC2; InChIKey BYFGTSAYQQIUCN-HGIHDBQLSA-L; synonyms mycophenolate 7-O-beta-D-glucuronide; MetaCyc CPD-14604; ChEBI 149486; reaction: UDPglucuronate + Mycophenolate => UDP + H+ + mycophenolic acid phenolic glucuronide (rxn46359)
cyanidin 3-sambubioside 5-glucoside (cpd31483): formula C32H38O20, charge 0, mass 742.64; SMILES [O-]c1cc(O[C@@H]2O[C@H](CO)[C@@H](O)[C@H](O)[C@H]2O)c2cc(O[C@@H]3O[C@H](CO)[C@@H](O)[C@H](O)[C@H]3O[C@@H]3OC[C@@H](O)[C@H](O)[C@H]3O)c(-c3ccc(O)c(O)c3)[o+]c2c1; InChIKey OLBLWNPOURNBCY-MRBLLYQQSA-N; synonyms cyanidin 5-O-beta-D-glucoside 3-O-beta-D-sambubioside; MetaCyc CPD-18094; reaction: UDP-glucose + cyanidin 3-O-[2"-O-(xylosyl)] glucoside => UDP + H+ + cyanidin 3-sambubioside 5-glucoside (rxn48540)
18-episcalar-17(25)-en-19-ol (cpd31484): formula C25H42O, charge 0, mass 358.606; SMILES C=C1CC[C@@H]2[C@](C)(CCC3[C@@]4(C)CCCC(C)(C)C4CC[C@]32C)[C@@H]1CO; InChIKey WVKSTABIRLGGSH-WDIKVJQRSA-N; MetaCyc CPD-16981; ChEBI 167125; reaction: 2-cis-geranylfarnesol => 18-episcalar-17(25)-en-19-ol (rxn43859)
(31R)-8,12-diethylbacteriochlorophyll c (cpd31486): formula C50H62MgN4O4, charge 0, mass 806.361; SMILES CCC1=C(C)C2=Cc3c([C@@H](C)O)c(C)c4[n]3[Mg]35<-[N]2=C1C=c1c(CC)c2c([n]13)=C(CC2=O)C1=[N]->5C(=C4C)[C@@H](C)[C@@H]1CCC(=O)OC/C=C(\C)CC/C=C(\C)CCC=C(C)C; MetaCyc CPD-18863; reaction: H+ + Farnesyldiphosphate + (31R)-8,12-diethylbacteriochlorophyllide c <=> PPi + (31R)-8,12-diethylbacteriochlorophyll c (rxn44496)
CDP-D-mannitol (cpd31487): formula C15H25N3O16P2, charge -2, mass 565.32; SMILES Nc1ccn([C@@H]2O[C@H](COP(=O)([O-])OP(=O)([O-])OC[C@@H](O)[C@@H](O)[C@H](O)[C@H](O)CO)[C@@H](O)[C@H]2O)c(=O)n1; InChIKey WSJYSDVJOUCAAL-RAMZQALMSA-L; MetaCyc CPD-14787; reaction: H+ + NADH-P-OR-NOP + CDP-D-fructose <=> NAD-P-OR-NOP + CDP-D-mannitol (rxn42610)
armillarin (cpd31488): formula C24H30O6, charge 0, mass 414.497; SMILES COc1cc(C)c(C(=O)O[C@@H]2C[C@]3(C)[C@H]4CC(C)(C)C[C@H]4C=C(C=O)[C@]23O)c(O)c1; InChIKey ISKWRTCZWOXOOF-GNMVUSIZSA-N; MetaCyc CPD-20180
5-acetamido-2-hydroxybenzoate (cpd31490): formula C9H8NO4, charge -1, mass 194.166; SMILES CC(=O)Nc1ccc(O)c(C(=O)[O-])c1; InChIKey GEFDRROBUCULOD-UHFFFAOYSA-M; synonyms 5-acetamido-2-hydroxybenzoic acid; N-acetyl-5-aminosalicylate; N-acetyl-5-aminosalicylic acid; N-acetylmesalazine; MetaCyc CPD-21054; reaction: Acetyl-CoA + 5-aminosalicylate <=> CoA + 5-acetamido-2-hydroxybenzoate (rxn46060)
bassianin (cpd31491): formula C23H24NO5, charge -1, mass 393.438; SMILES CCC(C)/C=C(C)/C=C/C=C/C(=O)c1c(O)c(-c2ccc(O)cc2)cn([O-])c1=O; InChIKey JPEPADZRBGRSTQ-ZDNNFFFZSA-N; MetaCyc CPD-17134; reaction: prebassianin A => bassianin (rxn46446)
5-methyl-UTP (cpd31495): formula C16H18N4O3, charge 0, mass 314.343; SMILES CCN(CCO)c1ccc(/N=N/c2ccc([N+](=O)[O-])cc2)cc1; InChIKey FOQABOMYTOFLPZ-ISLYRVAYSA-N; synonyms m5UTP; MetaCyc CPD0-2550
sordarin (cpd31496): formula C27H39O8, charge -1, mass 491.6; SMILES CO[C@H]1[C@@H](O)[C@H](O)[C@H](OC[C@@]23C[C@@H]4[C@H](C)CC[C@H]4[C@]4(C=O)C[C@H]2C=C(C(C)C)[C@@]34C(=O)[O-])O[C@@H]1C; InChIKey OGGVRVMISBQNMQ-GOGDKCQHSA-M; MetaCyc CPD-20447
2-methylsulfinyladenine (cpd31497): formula C6H7N5OS, charge 0, mass 197.214; SMILES CS(=O)c1nc(N)c2[nH]cnc2n1; InChIKey LVPOXYMNBBHOIL-UHFFFAOYSA-N; MetaCyc CPD-20864
1,7,9-tribromooxanthrene-2,3-diol (cpd31498): formula C12H5Br3O4, charge 0, mass 452.881; SMILES Oc1cc2c(c(Br)c1O)Oc1c(Br)cc(Br)cc1O2; InChIKey PBKOEQFWJCCFFP-UHFFFAOYSA-N; MetaCyc CPD-20600
cepahlosporin derivative compound 6 (cpd31499): formula C40H57N10O17S, charge -3; SMILES CC(=O)N[C@@H](CCC(=O)N[C@@H](CCC1=C(C(=O)[O-])N2C(=O)[C@@H](NC(=O)C(CCCC[NH3+])NC(=O)CC[C@H](NC(=O)[C@@H](C)NC(C)=O)C(=O)[O-])[C@H]2SC1)C(=O)N[C@@H](C)C(=O)N[C@@H](C)C(=O)[O-])C(=O)[O-]; InChIKey PGHIEZVBWKDWSA-SQPYPEPOSA-K; synonyms cephalosporin derivative compound 6; MetaCyc CPD0-2615
LL-S490beta (cpd31500): formula C25H25N3O3, charge 0, mass 415.491; SMILES C=CC(C)(C)[C@]12C[C@@H]3C(=O)Nc4ccccc4C(=O)N3C1N(C(C)=O)c1ccccc12; InChIKey TXNJQKDZOVFCAQ-PCXNKIBISA-N; synonyms acetylaszonalenin; acyl aszonalenin; MetaCyc CPD-16900; reaction: Acetyl-CoA + aszonalenin <=> CoA + LL-S490beta (rxn48509)
sucrose 3-lauroyl-4-isovaleroyl-3'-(2-methyl)butyrate (cpd31501): formula C34H60O14, charge 0, mass 692.84; SMILES CCCCCCCCCCCC(=O)O[C@@H]1[C@@H](O)[C@@H](O[C@]2(CO)O[C@H](CO)[C@@H](O)[C@@H]2OC(=O)C(C)CC)O[C@H](CO)[C@H]1OC(=O)CC(C)C; InChIKey DSXMYNCNZGDREU-YUOBEJEYSA-N; MetaCyc CPD-19132
puberulate (cpd31502): formula C8H4O6, charge -2, mass 197.124; SMILES O=C([O-])c1cc(O)c(O)c(=O)c([O-])c1; InChIKey RRDGXYZZWSIADF-UHFFFAOYSA-L; synonyms puberulic acid; MetaCyc CPD-18154; reaction: H2O + 4,5,6-trihydroxy-3-oxo-1,4,6-cycloheptatriene-1-carboxylate => CO2 + puberulate (rxn40780)
7-epi-alpha-eudesmol (cpd31503): formula C15H26O, charge 0, mass 222.37; SMILES CC1=CCC[C@]2(C)CC[C@H](C(C)(C)O)C[C@@H]12; InChIKey FCSRUSQUAVXUKK-KCQAQPDRSA-N; synonyms 2-[(2S,4aR,8aR)-4a,8-dimethyl-1,2,3,4,4a,5,6,8a-octahydronaphthalen-2-yl]propan-2-ol; [2S-(2alpha,4abeta,8aalpha)]-1,2,3,4,4a,5,6,8a-Octahydro-alpha,alpha,4a,8-tetramethyl-2-naphthalenemethanol; MetaCyc CPD-20134; ChEBI 138040; reaction: H2O + Farnesyldiphosphate => PPi + 7-epi-alpha-eudesmol (rxn40676)
R 106 (cpd31504): formula C60H92N8O11, charge 0, mass 1101.434; SMILES CCC(C)[C@H]1OC(=O)[C@H](C(C)(C)O)N(C)C(=O)[C@H](CC(C)C)NC(=O)[C@H](C(C)C)N(C)C(=O)[C@H]([C@@H](C)CC)NC(=O)[C@@H]2CCCN2C(=O)[C@H](Cc2ccccc2)N(C)C(=O)[C@H](Cc2ccccc2)NC(=O)[C@H](C(C)C)N(C)C1=O; InChIKey RLMLFADXHJLPSQ-MJQYLNDYSA-N; synonyms aureobasidin A; basifungin; MetaCyc CPD-14755; reaction: H+ + CPD-17924 <=> ACP + R 106 (rxn42575)
(-)-kolavenyl diphosphate (cpd31506): formula C20H33O7P2, charge -3, mass 447.424; SMILES CC1=CCC[C@@H]2[C@@](C)(CC/C(C)=C/COP(=O)([O-])OP(=O)([O-])[O-])[C@H](C)CC[C@@]12C; InChIKey LKJRXYMJDDAXEN-UUMJGGROSA-K; synonyms (2E)-5-[(1R,2S,4aS,8aS)-1,2,4a,5-tetramethyl-1,2,3,4,4a,7,8,8a-octahydronaphthalen-1-yl]-3-methylpent-2-en-1-yl diposphate; MetaCyc CPD-20259; ChEBI 138310; reaction: Geranylgeranyl diphosphate => (-)-kolavenyl diphosphate (rxn44295)
cobamide (cpd31508): formula C53H80CoN11O15P-2, charge -2, mass 1201.183; SMILES CC1=C2[N]3[C@H]([C@H](CC(N)=O)[C@@]2(C)CCC(=O)NC[C@@H](C)OP(=O)([O-])O[C@H]2[C@@H](O)[C@@H](O)O[C@@H]2CO)[C@]2(C)[N+]4=C(C(C)=C5[N+]6=C(C=C7[N](->[Co-3]364)=C1[C@@H](CCC(N)=O)C7(C)C)[C@@H](CCC(N)=O)[C@]5(C)CC(N)=O)[C@@H](CCC(N)=O)[C@]2(C)CC(N)=O; InChIKey JFNUBGNBECOYSU-NHIUFCJESA-N; MetaCyc CPD-20843
(-)-epicatechin-3-O-gallate (cpd31510): formula C22H18O10, charge 0, mass 442.378; SMILES O=C(O[C@@H]1Cc2c(O)cc(O)cc2O[C@@H]1c1ccc(O)c(O)c1)c1cc(O)c(O)c(O)c1; InChIKey LSHVYAFMTMFKBA-TZIWHRDSSA-N; synonyms epicatechin-3-galloyl ester; MetaCyc CPD-16530; reaction: beta-Glucogallin + (-)-Epicatechin <=> D-Glucose + (-)-epicatechin-3-O-gallate (rxn43189)
benzyl 6-O-beta-D-apiofuranosyl-beta-D-glucopyranoside (cpd31511): formula C18H26O10, charge 0, mass 402.397; SMILES OC[C@@]1(O)CO[C@@H](OC[C@H]2O[C@@H](OCc3ccccc3)[C@H](O)[C@@H](O)[C@@H]2O)[C@@H]1O; InChIKey NJMQSVWMCODQIP-FQXXIRCGSA-N; synonyms benzyl acuminose; MetaCyc CPD-14739; reaction: H2O + benzyl 6-O-beta-D-apiofuranosyl-beta-D-glucopyranoside <=> Phenylcarbinol + beta-D-apiofuranosyl-(1->6)-D-glucose (rxn45181)
23-hydroxymarneral (cpd31512): formula C30H50O2, charge 0, mass 442.724; SMILES CC(C)=CCC/C(C)=C/CC/C(C)=C/CC[C@]1(C)[C@H](C)CC/C(=C(\C)CO)[C@H]1CCC=O; InChIKey RIZXEQIPLKUODL-SHHKXEFASA-N; MetaCyc CPD-21325; reaction: O2 + Reduced flavin + Marneral <=> H2O + H+ + Flavin + 23-hydroxymarneral (rxn47408)
L-Ala-g-D-Glu-L-Lys-D-Ala-D-Ala) (cpd31513): formula C20H36N6O8, charge 0, mass 488.54; SMILES C[C@H]([NH3+])C(=O)N[C@@H](CCC(=O)N[C@@H](CCCC[NH3+])C(=O)N[C@H](C)C(=O)N[C@H](C)C(=O)[O-])C(=O)[O-]; InChIKey MCIBYIIODNXVSL-ZSLBOAEBSA-N; synonyms L-alanyl-gamma-D-glutamyl-L-lysyl-D-alanyl-D-alanine; peptidoglycan pentapeptide; MetaCyc CPD-15384; reaction: H2O + L-Ala-g-D-Glu-L-Lys-D-Ala-D-Ala) <=> D-Alanine + L-Ala-gamma-D-glu-L-Lys-D-Ala (rxn45713)
dodecane-1,7-diol (cpd31514): formula C12H26O2, charge 0, mass 202.336; SMILES CCCCCC(O)CCCCCCO; InChIKey WFTBVPNDDYMTNW-UHFFFAOYSA-N; MetaCyc CPD-17647; reaction: 2 NADPH + 2 H+ + 7-hydroxydodecanoyl-CoA <=> 2 NADP + CoA + dodecane-1,7-diol (rxn47988)
2-geranyl-3-[(Z)-2-isocyanoethenyl]-3H-indole (cpd31517): formula C21H24N2, charge 0, mass 304.434; SMILES [C-]#[N+]/C=C\c1c(C/C=C(\C)CCC=C(C)C)[nH]c2ccccc12; InChIKey PZFDUZIYBZCFKX-ZWLZPDAFSA-N; MetaCyc CPD-20798
3-dehydro-D-glucopyranse 1-phosphate (cpd31518): formula C6H9O9P, charge -2, mass 256.105; SMILES O=C1[C@@H](O)C(OP(=O)([O-])[O-])O[C@H](CO)[C@H]1O; InChIKey WJNKDGQIIHIEHB-KCLVSGOISA-L; synonyms 3-dehydro-D-glucopyranose 1-phosphate; 3-ketoglucose 1-phosphate; MetaCyc CPD-19568
glycolaldehyde triphosphate (cpd31520): formula C2H3O11P3, charge -4, mass 295.96; SMILES O=CCOP(=O)([O-])OP(=O)([O-])OP(=O)([O-])[O-]; InChIKey YCHNXNZRJSWRAB-UHFFFAOYSA-J; MetaCyc CPD-19746; ChEBI 136833; reaction: 7,8-Dihydroneopterin 3'-triphosphate <=> 6-hydroxymethyl dihydropterin + glycolaldehyde triphosphate (rxn48219)
4-hydroxy-L-leucine (cpd31521): formula C6H13NO3, charge 0, mass 147.174; SMILES CC(C)(O)C[C@H]([NH3+])C(=O)[O-]; InChIKey KEEQSWOXTDTQJV-BYPYZUCNSA-N; MetaCyc CPD-14636; reaction: O2 + 2-Oxoglutarate + L-Leucine => CO2 + Succinate + 4-hydroxy-L-leucine (rxn43286)